MNXR145186: R07412

Reaction: hemeO = hemeA
Not balanced or not checked.
Compounds:
- hemeO (MNXM727785; seedM:cpd11313), C49H56FeN4O5, charge -2, SMILES C=CC1=C(C)C2=N/C1=C\C1=C(C)C(CCC(=O)[O-])=C3/C=C4\N=C(/C=C5/C(C)=C(C(O)CC/C=C(\C)CC/C=C(\C)CCC=C(C)C)/C(=C/2)N5[Fe]N13)C(C)=C4CCC(=O)[O-]
- hemeA (MNXM737853; seedM:cpd11312), C49H54FeN4O6, charge -2, SMILES C=CC1=C(C)C2=N/C1=C\C1=C(C)C(CCC(=O)[O-])=C3/C=C4\N=C(/C=C5/C(C)=C(C(O)CC/C=C(\C)CC/C=C(\C)CCC=C(C)C)/C(=C/2)N5[Fe]N13)C(C=O)=C4CCC(=O)[O-]

The same reaction in each source database:
- ModelSEED rxn05121 (R07412): hemeO = hemeA
